Organism: Homo sapiens
Assembly: Homodimer

Components:
- FOXP1 (Forkhead box protein P1, UniProt Q9H334), 2 copies

Disease: A chromosomal aberration involving FOXP1 is found in acute lymphoblastic leukemia. Translocation t(9;3)(p13;p14.1) with PAX5 (Q02548) [MONDO:0035605].; Intellectual disability-severe speech delay-mild dysmorphism syndrome, also known as intellectual disability with language impairment and with or without autistic features, is a disorder characterized by global developmental delay with moderate to severe speech delay that affects expressive speech. Most patients have difficulty articulating words. Common signs and symptoms include broad forehead, downslanting palpebral fissures, short nose with broad tip, head appearing too large for the body, frontal hair upsweep, and bulging digit pads and delatyed gross motor skills. Some patients have autistic features and/or behavioral problems. Congenital malformations may be associated. All reported cases have occurred de novo (without any cases in the family). It is caused by alterations (mutations) in the caused by heterozygous mutation in the FOXP1 gene [MONDO:0013352].
Evidence: physical interaction evidence used in manual assertion (ECO:0000353); intact:EBI-26564909
References: PMID 25027557, PMID 37335685

Complex: FOXP1 transcription factor homodimer
Complex Portal accession: CPX-8774

Transcriptional regulator with a role in the development of the central nervous system, regulating transcription of genes involved in early neuronal development mainly through transcriptional repression. Regulates development of B cells.

Properties: Forms an intertwined, domain-swapped dimer in the absence of DNA. FOXP dimers can bind two separate DNA sites.

Gene Ontology: core promoter sequence-specific DNA binding (GO:0001046); negative regulation of DNA-templated transcription (GO:0045892); DNA-binding transcription factor activity, RNA polymerase II-specific (GO:0000981); transcription regulator complex (GO:0005667)